MNXR133526: exo-(1->4)-alpha-D-glucan lyase

Reaction: fluoride (MNXM1092965) + 1-Fluoro-1,5-anhydro-D-fructose (MNXM165484) = 1-Fluoro-alpha-D-glucosyl fluoride (MNXM165486)
Not balanced or not checked.
Compounds:
- fluoride (MNXM1092965; chebi:17051), F, charge -1, SMILES [F-]
- 1-Fluoro-1,5-anhydro-D-fructose (MNXM165484; sabiorkM:22988)
- 1-Fluoro-alpha-D-glucosyl fluoride (MNXM165486; sabiorkM:22989)
EC numbers: 4.2.2.13 (exo-(1->4)-alpha-D-glucan lyase)

The same reaction in each source database:
- SABIO-RK 7886: 1-Fluoro-alpha-D-glucosyl fluoride = F- + 1-Fluoro-1,5-anhydro-D-fructose
